B3GLCT (Homo sapiens): relations recorded in Comparative Toxicogenomics Database
Gene-to-gene relations here were derived automatically, often by joining two papers through a shared chemical. They need not mean that one gene acts on the other.

B3GLCT has its expression controlled by NOG [PMID 27188386]; TGFB1 [PMID 30165855].
B3GLCT is affected by (-)-demecolcine [PMID 23649840]; (-)-epigallocatechin 3-gallate [PMID 22079256]; 17beta-estradiol [PMID 30165855]; acrylamide [PMID 32763439]; aristolochic acid A [PMID 33212167]; atrazine [PMID 22378314]; chromium(6+) [PMID 30690063]; cyclosporin A [PMID 25562108, 27989131]; diethylstilbestrol [PMID 36621641]; dioxygen [PMID 24236059]; dorsomorphin [PMID 27188386]; doxorubicin [PMID 29803840]; ethyl methanesulfonate [PMID 23649840]; formaldehyde [PMID 23649840]; methyl methanesulfonate [PMID 23649840]; methylmercury chloride [PMID 28001369]; phenylmercury acetate [PMID 26272509, 27188386]; potassium chromate [PMID 22079256, 22714537]; quercetin [PMID 21632981]; sodium arsenite [PMID 25879800]; tris(2-butoxyethyl) phosphate [PMID 29024780]; valproic acid [PMID 25979313, 29154799].